Pathway figure: Kyoto Encyclopedia of Genes and Genomes (KEGG) pathway map of anti-hypertension for Radix Pueraria (RP)
Paper: Systems Pharmacology-Based Strategy to Investigate Pharmacological Mechanisms of Radix Puerariae for Treatment of Hypertension. Wenting Wu, et al. Front Pharmacol. 2020;11:345. PMC7107014, F5
Text mining of the figure suggests these Homo sapiens genes: TNF, IL17A, FOXO6, FOXO1, FOXO3, FOXO4, MAPK14, MAPK3, MAPK8, MAPK11, MAPK13, MAPK12, MAPK1, MAPK9, MAPK10

Caption: The Kyoto Encyclopedia of Genes and Genomes (KEGG) pathway map of anti-hypertension for Radix Pueraria (RP). The red nodes within the predicted signaling pathway represent the targets relevant with the corresponding pathway. The yellow area below refers to the explanation of the notations used in the pathway map.
